Pathway figure: Role of OPTN on myogenesis during muscle regeneration
Paper: Optineurin promotes myogenesis during muscle regeneration in mice by autophagic degradation of GSK3β. Xiao Chen Shi, et al. PLoS Biol. 2022 Apr;20(4):e3001619. PMC9084533, F8
Automatic matches of the figure's words to Homo sapiens gene names (unchecked): APC, CTNNB1, GSK3B, OPTN, MYOG

Caption: OPTN physically interacts with and targets GSK3β for autophagic degradation and then promotes the nuclear translocation of β-catenin, resulting in activation of Wnt signaling pathway mediated myogenesis during muscle regeneration. APC, adenomatous polyposis coli protein; AXIN, axis inhibition protein; GSK3β, glycogen synthase kinase 3β; LEF/TCF, lymphoid enhancer factor/T-cell factor; LRP, low-density lipoprotein receptor related protein, OPTN, optineurin.
